# MYC2 regulon

Organism: Arabidopsis thaliana
Source: AGRIS AtRegNet

Repressed targets (2):
- CAB1 (AT1G29930), chlorophyll A/B binding protein 1: direct, Yadav et al. 2005
- RBCS1A (AT1G67090), ribulose bisphosphate carboxylase small chain 1A: direct, Yadav et al. 2005

Targets with no stated sign (1):
- AT4G28370, RING/U-box superfamily protein: direct, Taylor-Teeples et al. 2014, PMID 25533953

Regulator gene: AT1G32640, Basic helix-loop-helix (bHLH) DNA-binding family protein
